(-)-alpha-pinene biosynthesis: steps and enzymes across species

Class: Terpene metabolism. Curated in 1 organisms.

Sub-pathway: (-)-alpha-pinene from geranyl diphosphate
Step 1 of 1:
- (+)-alpha-pinene synthase TPS2, chloroplastic (EC 4.2.3.121, 4.2.3.122, 4.2.3.16, 4.2.3.15), 1 protein: (2E)-geranyl diphosphate = (1R,5R)-alpha-pinene + diphosphate; (2E)-geranyl diphosphate = (1R,5R)-beta-pinene + diphosphate; (2E)-geranyl diphosphate = (4S)-limonene + diphosphate; (2E)-geranyl diphosphate = beta-myrcene + diphosphate
- (+)-alpha-pinene synthase TPS2FN (EC 4.2.3.121, 4.2.3.16, 4.2.3.-), 1 protein: (2E)-geranyl diphosphate = (1R,5R)-alpha-pinene + diphosphate; (2E)-geranyl diphosphate = (4S)-limonene + diphosphate; (2E)-geranyl diphosphate = sabinene + diphosphate; (2E)-geranyl diphosphate = beta-phellandrene + diphosphate; (2E)-geranyl diphosphate = camphene + diphosphate; (2E)-geranyl diphosphate = isoterpinolene + diphosphate
